Organism: Bacillus subtilis (strain 168)

Member: N-acetylmuramyl-L-alanine amidase, gene amiE (BSU01670), UniProt O05213, EC 3.5.1.28
  Hydrolyzes the link between N-acetylmuramoyl residues and L-amino acid residues in certain cell-wall glycopeptides. PMID:20400549
  Evidence for the pathway: experimental (PMID:20400549)
Member: Beta-hexosaminidase, gene nagZ (BSU01660), UniProt P40406, EC 3.2.1.52
  Hydrolysis of terminal non-reducing N-acetyl-D-hexosamine residues in N-acetyl-beta-D-hexosaminides. PMID:20400549, PMID:20826810
  Location: Cell membrane; Lipid-anchor. Secreted, cell wall
  Function: Plays a role in peptidoglycan recycling by cleaving the terminal beta-1,4-linked N-acetylglucosamine (GlcNAc) from peptide-linked peptidoglycan fragments, giving rise to free GlcNAc, anhydro-N-acetylmuramic acid and anhydro-N-acetylmuramic acid-linked peptides. Cleaves muropeptides, but not peptidoglycan.

Pathway: peptidoglycan recycling (cell wall biogenesis) in Bacillus subtilis (strain 168).
